Regulon: LexA regulon
Species: Streptomyces coelicolor A3(2)
Database: RegPrecise 3
Biological process: SOS response
Effector: DNA damage
Regulator family: LexA
Regulator locus tag: SCO5803
Regulog: LexA - Streptomycetaceae
Regulator type: Transcription factor
Regulation mode: repressor
Size: 10 genes in 8 operons
Method: comparative genomics reconstruction; positions are relative to the first gene's start codon

Regulated operons:
- alkB. Site: TAGAACAGACTTTCGA at -36 (score 4.2). Genes: alkB (SCO7302): DNA repair system specific for alkylated DNA.
- dinP. Site: TCGAATTCCTGTTCGA at -27 (score 4.4). Genes: dinP (SCP1.33c (deprecated)): DNA polymerase IV (EC 2.7.7.7).
- recA-recX. Site: TCGAACATCCATTCTT at -178 (score 4). Genes: recA (SCO5769): Recombinase A; recX (SCO5770): Regulatory protein RecX.
- uvrA. Site: TCGAATGCACGTGCTA at -164 (score 4.8). Genes: uvrA (SCO1958): Excinuclease ABC, subunit A.
- dnaE2-dinP. Sites: TCGCACACACATTCGA at -116 (score 5.1); GGGAACAGACGTTCGA at -72 (score 3.9). Genes: dnaE2 (SCO1739): DNA polymerase III alpha subunit (EC 2.7.7.7); dinP (SCO1738): DNA polymerase IV (EC 2.7.7.7).
- lexA. Site: TCGAACGTGTGTTTGG at -150 (score 4.8). Genes: lexA (SCO5803): SOS-response repressor and protease LexA (EC 3.4.21.88).
- dinP. Site: TCGAATTCCTGTTCGA at -27 (score 4.4). Genes: dinP (SCP1.321 (deprecated)): DNA polymerase IV (EC 2.7.7.7).
- gyrB. Site: TCGAACAGGCATGCGA at -152 (score 4.9). Genes: gyrB (SCO5822): Topoisomerase IV, subunit B (EC 5.99.1.-).
